# PsrA regulon

Organism: Shewanella sp MR-4
Source: RegPrecise 3
Regulator type: Transcription factor
Regulation mode: repressor
Size: 25 genes in 16 operons
Method: comparative genomics reconstruction; positions are relative to the first gene's start codon

Regulated operons:
Operon SO2935
  Sites: TTTCATTCATTTGTTTGAAA at -86 (score 4.5); TTTGAAACATGCGTTTAGCA at -73 (score 4.5)
  SO2935 (Shewmr4_1468): oxidoreductase, short-chain dehydrogenase/reductase family
Operon SO0881-SO0882
  Site: ATTAAAACGTGTGTTTAATT at -78 (score 5.9)
  SO0881 (Shewmr4_0737): conserved hypothetical protein
  SO0882 (Shewmr4_0738): oxidoreductase, GMC family
Operon etfB-etfA
  Site: ATGCAAACAGGCGTTTGAGT at -121 (score 5.2)
  etfB (Shewmr4_1352): electron transfer flavoprotein, beta subunit
  etfA (Shewmr4_1353): electron transfer flavoprotein, alpha subunit
Operon echH
  Site: AATTAAACATCTGTTTGAAT at -80 (score 6.1)
  echH (Shewmr4_3240): enoyl-CoA hydratase/isomerase family protein
Operon etfD
  Site: AATAAAACGCCCGTTTACAA at -74 (score 5.4)
  etfD (Shewmr4_0272): electron-transferring-flavoprotein dehydrogenase
Operon sdhC-sdhD-sdhA-sdhB
  Site: ATTTAAATAAGCGTTTAAAT at -331 (score 5.7)
  sdhC (Shewmr4_1631): succinate dehydrogenase, cytochrome b556 subunit
  sdhD (Shewmr4_1632): succinate dehydrogenase subunit D
  sdhA (Shewmr4_1633): succinate dehydrogenase, flavoprotein subunit
  sdhB (Shewmr4_1634): succinate dehydrogenase, iron-sulfur protein
Operon fadH
  Sites: TTTAAATCACTTGTTTAAAA at -31 (score 5); TTTAAAAAGGATGTTTGAAT at -18 (score 5.4)
  fadH (Shewmr4_1910): NADP-dependent 2,4-dienoyl-CoA reductase
Operon fadI-fadJ
  Site: AAACAAACAGGTGTTTAAAA at -167 (score 5.4)
  fadI (Shewmr4_1407): fatty oxidation complex, beta subunit
  fadJ (Shewmr4_1408): fatty oxidation complex, alpha subunit
Operon gltA
  Site: ATTTAAACGCTTATTTAAAT at -105 (score 5.7)
  gltA (Shewmr4_1630): citrate synthase
Operon fadD2
  Site: ATCTAAACACTCGTTTGATT at -62 (score 5.6)
  fadD2 (Shewmr4_0883): long-chain-fatty-acid--CoA ligase
Operon fadD1
  Site: ATTAAAACGCCCGTATGATT at -136 (score 5.5)
  fadD1 (Shewmr4_2177): long-chain-fatty-acid--CoA ligase
Operon fadB-fadA
  Site: AATTAAACAGTCGTTTAAAT at -162 (score 6.1)
  fadB (Shewmr4_0018): fatty oxidation complex, alpha subunit
  fadA (Shewmr4_0017): fatty oxidation complex, beta subunit
Operon psrA-fadE1
  Site: ATTTAAACGAGTGTTTTAAA at -38 (score 5.9)
  psrA (Shewmr4_2050): fatty acid degradation transcriptional regulator, TetR family
  fadE1 (Shewmr4_2049): oxidoreductase, acyl-CoA dehydrogenase family
Operon fadE2
  Site: ATTTAAACAATTGTTTGAAA at -156 (score 5.9)
  fadE2 (Shewmr4_2146): oxidoreductase, acyl-CoA dehydrogenase family
Operon acdH
  Site: ATTAAAACAACTGTTTAAAT at -41 (score 6.2)
  acdH (Shewmr4_1931): acyl-CoA dehydrogenase family protein
Operon aceB-aceA
  Site: AGTTAAACGAGTGTTTAAAC at -507 (score 5.2)
  aceB (Shewmr4_2767): malate synthase A
  aceA (Shewmr4_2766): isocitrate lyase

Biological process: Fatty acid degradation
Effector: Oleate
Regulator family: TetR
Regulator locus tag: Shewmr4_2050
Regulog: PsrA - Shewanellaceae
